EC 1.11.1.24: thioredoxin-dependent peroxiredoxin

Reaction catalysed:
- a hydroperoxide + [thioredoxin]-dithiol = an alcohol + [thioredoxin]-disulfide + H2O
Other names: thioredoxin peroxidase
Comments:
- Peroxiredoxins (Prxs) are a ubiquitous family of antioxidant proteins.
- They can be divided into three classes: typical 2-Cys, atypical 2-Cys and 1-Cys peroxiredoxins.
- The peroxidase reaction comprises two steps centered around a redox-active cysteine called the peroxidatic cysteine.
- All three peroxiredoxin classes have the first step in common, in which the peroxidatic cysteine attacks the peroxide substrate and is oxidized to S-hydroxycysteine (a sulfenic acid).
- The second step of the peroxidase reaction, the regeneration of cysteine from S-hydroxycysteine, distinguishes the three peroxiredoxin classes.
- For typical 2-Cys Prxs, in the second step, the peroxidatic S-hydroxycysteine from one subunit is attacked by the 'resolving' cysteine located in the C-terminus of the second subunit, to form an intersubunit disulfide bond, which is then reduced by one of several cell-specific thiol-containing reductants completing the catalytic cycle.
- In the atypical 2-Cys Prxs, both the peroxidatic cysteine and its resolving cysteine are in the same polypeptide, so their reaction forms an intrachain disulfide bond.
- The 1-Cys Prxs conserve only the peroxidatic cysteine, so its regeneration involves direct interaction with a reductant molecule.
- Thioredoxin-dependent peroxiredoxins are the most common.
- They have been reported from archaea, bacteria, fungi, plants, and animals.
- Formerly EC 1.11.1.15.
Class: Oxidoreductases (EC 1.-.-.-) > Acting on a peroxide as acceptor (EC 1.11.-.-) > Peroxidases (EC 1.11.1.-)
Rhea reactions: a hydroperoxide + [thioredoxin]-dithiol = an alcohol + [thioredoxin]-disulfide + H2O (RHEA:62620)

Swiss-Prot proteins (218 in 145 organisms):
- Aeropyrum pernix (strain ATCC 700893 / DSM 11879 / JCM 9820 / NBRC 100138 / K1): APE_2278 (Q9Y9L0)
- Aquifex aeolicus (strain VF5): aq_858 (O67024), tpx (O66780)
- Arabidopsis thaliana (Mouse-ear cress): BAS1 (Q96291), At5g06290 (Q9C5R8), PRXQ (Q9LU86), PER1 (O04005)
- Archaeoglobus fulgidus (strain ATCC 49558 / DSM 4304 / JCM 9628 / NBRC 100126 / VC-16): AF_0270 (O29969)
- Ascaris suum (Pig roundworm) (Ascaris lumbricoides): Q9NL98
- Aspergillus fumigatus (strain ATCC MYA-4609 / CBS 101355 / FGSC A1100 / Af293) (Neosartorya fumigata): aspf3 (O43099)
- Aspergillus nidulans (strain FGSC A4 / ATCC 38163 / CBS 112.46 / NRRL 194 / M139) (Emericella nidulans): prxA (Q5ASN8)
- Bacillus subtilis (strain 168): ygaF (Q796Y8), tpx (P80864)
- Bos taurus (Bovine): PRDX1 (Q5E947), PRDX2 (Q9BGI3), PRDX3 (P35705), PRDX4 (Q9BGI2), PRDX5 (Q9BGI1)
- Bromus secalinus (Rye brome): P52571
- Brugia malayi (Filarial nematode worm): TSA1 (P48822), tsa-2 (Q17172)
- Buchnera aphidicola subsp. Schizaphis graminum (strain Sg): bcp (Q9ZHF0)
- Caenorhabditis elegans: prdx-2 (A0A0K3AUJ9), prdx-3 (Q21824)
- Caldanaerobacter subterraneus subsp. tengcongensis (strain DSM 15242 / JCM 11007 / NBRC 100824 / MB4) (Thermoanaerobacter tengcongensis): TTE0270 (Q8RCY5), TTE2186 (Q8R844)
- Campylobacter jejuni subsp. jejuni serotype O:2 (strain ATCC 700819 / NCTC 11168): tpx (Q9PPE0)
- Candida albicans (strain SC5314 / ATCC MYA-2876) (Yeast): GPX3 (Q59WD3), TSA1B (P0CU34), TSA1 (Q9Y7F0)
- Candida boidinii (Yeast): PMPA (P14292), PMPB (P14293)
- Candidozyma auris (Yeast) (Candida auris): TSA1B (A0A5C1DUY5)
- Canis lupus familiaris (Dog) (Canis familiaris): GPX5 (O46607)
- Chattonella marina var. antiqua (Red tide flagellate) (Chattonella antiqua): A0A2Z5VKM8
- Chlamydomonas reinhardtii (Chlamydomonas smithii): GPX5 (O22448)
- Chlorobaculum tepidum (strain ATCC 49652 / DSM 12025 / NBRC 103806 / TLS) (Chlorobium tepidum): CT1747 (Q8KBN8), tpx (Q8KED5)
- Chlorocebus aethiops (Green monkey) (Cercopithecus aethiops): PRDX5 (Q9GLW7)
- Clostridium acetobutylicum (strain ATCC 824 / DSM 792 / JCM 1419 / IAM 19013 / LMG 5710 / NBRC 13948 / NRRL B-527 / VKM B-1787 / 2291 / W): tpx (Q97E14)
- Clostridium pasteurianum: tpx (P81361)
- Corynebacterium efficiens (strain DSM 44549 / YS-314 / AJ 12310 / JCM 11189 / NBRC 100395): tpx (Q8FQH8)
- Corynebacterium glutamicum (strain ATCC 13032 / DSM 20300 / JCM 1318 / BCRC 11384 / CCUG 27702 / LMG 3730 / NBRC 12168 / NCIMB 10025 / NRRL B-2784 / 534): tpx (Q8NRG3)
- Coxiella burnetii (strain RSA 493 / Nine Mile phase I): bcp (Q83CY8)
- Cricetulus griseus (Chinese hamster) (Cricetulus barabensis griseus): PRDX1 (Q9JKY1), PRDX2 (Q8K3U7)
- Crotalus atrox (Western diamondback rattlesnake): P0CV91
- Cynops pyrrhogaster (Japanese fire-bellied newt) (Molge pyrrhogaster): Q90384
- Dictyostelium discoideum (Social amoeba): prdx4 (Q555L5), DDB_G0282517 (Q54SE2)
- Drosophila melanogaster (Fruit fly): Gtpx (Q9VZQ8), Prx2 (Q9V3P0), Prx3 (Q9VEJ0)
- Echinococcus granulosus (Hydatid tapeworm): TPX (Q8T6C4)
- Encephalitozoon cuniculi (strain GB-M1) (Microsporidian parasite): ECU03_1190 (Q8SS85)
- Entamoeba histolytica (strain ATCC 30459 / HM-1:IMSS / ABRM): P19476
- Escherichia coli (strain K12): bcp (P0AE52), btuE (P06610), tpx (P0A862)
- Escherichia coli O157:H7: bcp (P0AE54), tpx (P0A864)
- Escherichia coli O6:H1 (strain CFT073 / ATCC 700928 / UPEC): bcp (P0AE53), tpx (P0A863)
- Fasciola hepatica (Liver fluke): P91883
- Gallus gallus (Chicken): PRDX1 (P0CB50)
- Gekko japonicus (Schlegel's Japanese gecko): PRDX1 (Q6DV14)
- Gentiana triflora (Clustered gentian): AFP1 (Q75SY5)
- Haemophilus influenzae (strain ATCC 51907 / DSM 11121 / KW20 / Rd): bcp (P44411), tpx (Q57549)
- Halalkalibacterium halodurans (strain ATCC BAA-125 / DSM 18197 / FERM 7344 / JCM 9153 / C-125) (Bacillus halodurans): tpx (Q9K813)
- Helicobacter pylori (strain ATCC 700392 / 26695) (Campylobacter pylori): bcp (P55979), tpx (O25151)
- Helicobacter pylori (strain J99 / ATCC 700824) (Campylobacter pylori J99): bcp (Q9ZMU4), tpx (Q9ZKE7)
- Homo sapiens (Human): GPX5 (O75715), PRDX1 (Q06830), PRDX2 (P32119), PRDX3 (P30048), PRDX4 (Q13162), PRDX5 (P30044)
- Hordeum vulgare (Barley): BAS1 (Q96468), PER1 (P52572)
- Hyperthermus butylicus (strain DSM 5456 / JCM 9403 / PLM1-5): Hbut_0228 (A2BJD9)
- Ignicoccus hospitalis (strain KIN4/I / DSM 18386 / JCM 14125): Igni_0459 (A8A9P0)
- Leptospira interrogans serogroup Icterohaemorrhagiae serovar Lai (strain 56601): tpx (Q8F7T2)
- Leptospira interrogans serogroup Icterohaemorrhagiae serovar copenhageni (strain Fiocruz L1-130): tpx (Q72NR4)
- Listeria innocua serovar 6a (strain ATCC BAA-680 / CLIP 11262): tpx (Q92BC5)
- Listeria monocytogenes serotype 4b (strain F2365): tpx (Q71Z84)
- Listeria monocytogenes serovar 1/2a (strain ATCC BAA-679 / EGD-e): tpx (Q8Y6U8)
- Macaca fascicularis (Crab-eating macaque) (Cynomolgus monkey): GPX5 (P28714), PRDX2 (Q2PFZ3)
- Malassezia furfur (Pityriasis versicolor infection agent) (Pityrosporum furfur): P56577, P56578
- Medicago truncatula (Barrel medic) (Medicago tribuloides): Q6E2Z6
- Mesocricetus auratus (Golden hamster): PRDX5 (P86241)
- Methanocaldococcus jannaschii (strain ATCC 43067 / DSM 2661 / JAL-1 / JCM 10045 / NBRC 100440) (Methanococcus jannaschii): MJ0736 (Q58146)
- Methanococcus maripaludis (strain C5 / ATCC BAA-1333): MmarC5_0413 (A4FWZ9)
- Methanococcus maripaludis (strain DSM 14266 / JCM 13030 / NBRC 101832 / S2 / LL): MMP1174 (Q6LY19)
- Methanococcus vannielii (strain ATCC 35089 / DSM 1224 / JCM 13029 / OCM 148 / SB): Mevan_0492 (A6UPH7)
- Methanosarcina mazei (strain ATCC BAA-159 / DSM 3647 / Goe1 / Go1 / JCM 11833 / OCM 88) (Methanosarcina frisia): MM_0814 (Q8PYP6)
- Methanothermobacter marburgensis (strain ATCC BAA-927 / DSM 2133 / JCM 14651 / NBRC 100331 / OCM 82 / Marburg) (Methanobacterium thermoautotrophicum): MTBMA_c06100 (Q57109)
- Methanothermobacter thermautotrophicus (strain ATCC 29096 / DSM 1053 / JCM 10044 / NBRC 100330 / Delta H) (Methanobacterium thermoautotrophicum): MTH_159 (O26262)
- Mus musculus (Mouse): Gpx5 (P21765), Prdx1 (P35700), Prdx2 (Q61171), Prdx3 (P20108), Prdx4 (O08807), Prdx5 (P99029)
- Mycobacterium bovis (strain ATCC BAA-935 / AF2122/97): tpx (P66953)
- Mycobacterium tuberculosis (strain ATCC 25618 / H37Rv): bcpB (P9WID9), bcp (P9WIE1), tpx (P9WG35)
- Mycobacterium tuberculosis (strain CDC 1551 / Oshkosh): bcpB (P9WID8), bcp (P9WIE0), tpx (P9WG34)
- Myotis lucifugus (Little brown bat): PRDX1 (Q6B4U9)
- Nanoarchaeum equitans (strain Kin4-M): NEQ191 (Q74NC6)
- Oceanobacillus iheyensis (strain DSM 14371 / CIP 107618 / JCM 11309 / KCTC 3954 / HTE831): tpx (Q8EPB7)
- Oncorhynchus mykiss (Rainbow trout) (Salmo gairdneri): Q91191
- Oryza sativa subsp. indica (Rice): OsI_22010 (P0C5D4), OsI_27030 (P0C5C8), OsI_026085 (P0C5D0)
- Oryza sativa subsp. japonica (Rice): BAS1 (Q6ER94), Os06g0196300 (P0C5D5), Os07g0638300 (P0C5C9), Os07g0638400 (P0C5D1)
- Papio hamadryas (Hamadryas baboon): PRDX5 (Q9GLW9)
- Pasteurella multocida (strain Pm70): tpx (P57880)
- Penicillium citrinum: Q9Y8B8
- Peptoclostridium acidaminophilum (Eubacterium acidaminophilum): prxU (Q9L3Q5)
- Picrophilus torridus (strain ATCC 700027 / DSM 9790 / JCM 10055 / NBRC 100828 / KAW 2/3): PTO0377 (Q6L240), PTO0727 (Q6L140)
- Pinus strobus (Eastern white pine): P84729
- Plasmodium falciparum (isolate 3D7): TPx(Gl) (Q8I5T2), Trx-Px1 (Q8IL80), Trx-Px2 (Q8I5Q6)
- Pongo abelii (Sumatran orangutan) (Pongo pygmaeus abelii): PRDX2 (Q5RC63), PRDX3 (Q5REY3)
- Populus jackii (Balm of Gilead) (Populus deltoides x Populus balsamifera): PRXQ (Q6QPJ6)
- Porphyra purpurea (Red seaweed) (Ulva purpurea): ycf42 (P51272)
- Pseudomonas aeruginosa (strain ATCC 15692 / DSM 22644 / CIP 104116 / JCM 14847 / LMG 12228 / 1C / PRS 101 / PAO1): tpx (P57668)
- Pyrococcus abyssi (strain GE5 / Orsay): PYRAB10420 (Q9UZV4)
- Pyrococcus furiosus (strain ATCC 43587 / DSM 3638 / JCM 8422 / Vc1): PF1033 (Q8U218)
- Pyrococcus horikoshii (strain ATCC 700860 / DSM 12428 / JCM 9974 / NBRC 100139 / OT-3): ahpC (O58966)
- Pyropia yezoensis (Susabi-nori) (Porphyra yezoensis): ycf42 (Q1XDL4)
- Ralstonia nicotianae (strain ATCC BAA-1114 / GMI1000) (Ralstonia solanacearum): tpx (Q8XVP0)
- Rattus norvegicus (Rat): Gpx5 (P30710), Prdx1 (Q63716), Prdx2 (P35704), Prdx3 (Q9Z0V6), Prdx4 (Q9Z0V5), Prdx5 (Q9R063)
- Saccharolobus solfataricus (strain ATCC 35092 / DSM 1617 / JCM 11322 / P2) (Sulfolobus solfataricus): SSO2121 (P95895)
- Saccharomyces cerevisiae (strain ATCC 204508 / S288c) (Baker's yeast): AHP1 (P38013), DOT5 (P40553), GPX1 (P36014), GPX2 (P38143), HYR1 (P40581), TSA1 (P34760), TSA2 (Q04120)
- Salmonella typhi: tpx (Q8Z7A8)
- Salmonella typhimurium (strain LT2 / SGSC1412 / ATCC 700720): tpx (Q8ZP65)
- Schizosaccharomyces pombe (strain 972 / ATCC 24843) (Fission yeast): gpx1 (O59858), bcp1 (O94561), tpx1 (O74887)
- Sedum lineare (Needle stonecrop): PRXQ (Q9MB35)
- Shigella dysenteriae: tpx (P0A866)
- Shigella flexneri: bcp (P0AE55), tpx (P0A865)
- Spinacia oleracea (Spinach): BAS1 (O24364)
- Staphylococcus aureus (strain COL): tpx (Q5HF61)
- Staphylococcus aureus (strain MRSA252): tpx (Q6GFZ4)
- Staphylococcus aureus (strain MSSA476): tpx (Q6G8L4)
- Staphylococcus aureus (strain MW2): tpx (Q8NW51)
- Staphylococcus aureus (strain Mu50 / ATCC 700699): tpx (P66954)
- Staphylococcus aureus (strain N315): tpx (P99146)
- Staphylococcus epidermidis (strain ATCC 12228 / FDA PCI 1200): tpx (Q8CS58)
- Staphylococcus epidermidis (strain ATCC 35984 / DSM 28319 / BCRC 17069 / CCUG 31568 / BM 3577 / RP62A): tpx (Q5HNJ2)
- Staphylococcus haemolyticus (strain JCSC1435): tpx (Q4L754)
- Staphylococcus saprophyticus subsp. saprophyticus (strain ATCC 15305 / DSM 20229 / NCIMB 8711 / NCTC 7292 / S-41): tpx (Q49YE4)
- Staphylothermus marinus (strain ATCC 43588 / DSM 3639 / JCM 9404 / F1): Smar_0058 (A3DKL1)
- Streptococcus agalactiae serotype III (strain NEM316): tpx (Q8E536)
- Streptococcus agalactiae serotype V (strain ATCC BAA-611 / 2603 V/R): tpx (Q8DZH0)
- Streptococcus gordonii: tpx (P42366)
- Streptococcus mutans serotype c (strain ATCC 700610 / UA159): tpx (Q8DUK3)
- Streptococcus parasanguinis: tpx (P31307)
- Streptococcus pneumoniae: tpx (P42365)
- Streptococcus pneumoniae (strain ATCC BAA-255 / R6): tpx (P0A4M6)
- Streptococcus pneumoniae serotype 2 (strain D39 / NCTC 7466): tpx (Q04JB8)
- Streptococcus pneumoniae serotype 4 (strain ATCC BAA-334 / TIGR4): tpx (P0C2J8)
- Streptococcus sanguinis: tpx (P31308)
- Suaeda salsa (Narrow-saline seepweed) (Chenopodium salsum): PRXQ (Q6UBI3)
- Sulfuracidifex metallicus (Sulfolobus metallicus): Q55060, O33665
- Sulfurisphaera tokodaii (strain DSM 16993 / JCM 10545 / NBRC 100140 / 7) (Sulfolobus tokodaii): STK_05840 (Q974S8), STK_24420 (Q96XS5)
- Sus scrofa (Pig): GPX5 (O18994), PRDX2 (P52552)
- Synechocystis sp. (strain ATCC 27184 / PCC 6803 / Kazusa): sll0755 (Q55624)
- Syntrichia ruralis (Great hairy screw-moss) (Tortula ruralis): P52574
- Thermochaetoides thermophila (strain DSM 1495 / CBS 144.50 / DAOM 24625 / IMI 039719) (Chaetomium thermophilum): AHP1 (G0S1P8)
- Thermococcus kodakarensis (strain ATCC BAA-918 / JCM 12380 / KOD1) (Pyrococcus kodakaraensis (strain KOD1)): TK0537 (Q5JF30)
- Thermoplasma acidophilum (strain ATCC 25905 / DSM 1728 / JCM 9062 / NBRC 15155 / AMRC-C165): Ta0473 (Q9HKX0), Ta0954 (Q9HJL3)
- Thermoplasma volcanium (strain ATCC 51530 / DSM 4299 / JCM 9571 / NBRC 15438 / GSS1): TV1123 (Q979N7)
- Thermotoga maritima (strain ATCC 43589 / DSM 3109 / JCM 10099 / NBRC 100826 / MSB8): TM_0807 (Q9WZR4)
- Thermotoga petrophila (strain ATCC BAA-488 / DSM 13995 / JCM 10881 / RKU-1): Tpet_0121 (A5IIX7)
- Treponema denticola (strain ATCC 35405 / DSM 14222 / CIP 103919 / JCM 8153 / KCTC 15104): TDE_0011 (Q73RS4)
- Triticum aestivum (Wheat): TSA (P80602), PRX1 (Q5S1S6), PER1 (Q6W8Q2)
- Trypanosoma brucei rhodesiense: Q26695
- Vibrio cholerae serotype O1 (strain ATCC 39315 / El Tor Inaba N16961): tpx (P0C6P9)
- Vibrio cholerae serotype O1 (strain ATCC 39541 / Classical Ogawa 395 / O395): tpx (A5F3A2)
- Vulpes vulpes (Red fox): PRDX5 (P83200)
- Xanthomonas campestris pv. campestris (strain ATCC 33913 / DSM 3586 / NCPPB 528 / LMG 568 / P 25): bcp (Q8P9V9)
- Yersinia pestis: tpx (Q8ZE42)
- Zea mays (Maize): PER1 (A2SZW8)
